# nortriptyline
Type: synthetic organic, approved drug

Targets:
α1A-adrenoceptor [ADRA1A] (antagonist; pKi 8.2; human; PMID 32608144)
Kir3.2 [Kcnj6] (channel blocker, antagonist; pIC50 3.9; mouse; PMID 15150531)
Kir3.4 [Kcnj5] (channel blocker, antagonist; pIC50 3.4; mouse; PMID 15150531)
Kir4.1 [KCNJ10] (channel blocker, antagonist; pKd 4.4-4.8; human; PMID 17071817)
NET [SLC6A2] (inhibitor, inhibition, non-selective; pKi 8.2; human; PMID 10715164)
SERT [SLC6A4] (inhibitor, inhibition, non-selective; pKi 8.2; human)